Taurine biosynthesis in Bos taurus (Bovine)

Class: Organosulfur biosynthesis

Sub-pathway: hypotaurine from L-cysteine
Step 1 of 2: Cysteine dioxygenase type 1, gene CDO1, UniProt Q3SZU4, EC 1.13.11.20
  L-cysteine + O2 => 3-sulfino-L-alanine + H(+) [RHEA:20441]
  Cofactors: Fe cation, Ni(2+), Zn(2+)
  Function: Rate-limiting enzyme of the cysteine catabolic process to taurine, which catalyzes the oxidation of cysteine to cysteine sulfinic acid with addition of molecular dioxygen.
